Pathway figure: Abiotic Degradation Technologies to Promote Bio-Valorization of Bioplastics
Paper: Abiotic Degradation Technologies to Promote Bio-Valorization of Bioplastics. Karen Gutiérrez-Silva, et al. Polymers (Basel). 2025 Dec;17(23). PMC12694546, F4

Caption: Schematic representation of the effect of mechanical pretreatment on the degradation pathway of poly(lactic) acid (PLA)
